Organism: Clostridiaceae
Source: RegPrecise 3
Regulator type: RNA regulatory element
Genomes: Clostridium beijerincki NCIMB 8052 (1 genes); Clostridium perfringens ATCC 13124 (1 genes); Clostridium tetani E88 (1 genes); Clostridium acetobutylicum ATCC 824 (1 genes); Clostridium difficile 630 (1 genes); Clostridium sp. OhILAs (1 genes); Clostridium novyi NT (1 genes); Clostridium cellulolyticum H10 (1 genes); Clostridium scindens ATCC 35704 (1 genes); Clostridium sp. SS2/1 (1 genes); Clostridium botulinum A str. ATCC 3502 (1 genes); Clostridium leptum DSM 753 (1 genes); Clostridium kluyveri DSM 555 (1 genes); Clostridium bartlettii DSM 16795 (1 genes); Clostridium butyricum 5521 (1 genes); Clostridium nexile DSM 1787 (1 genes); Clostridium sp. L2-50 (1 genes)

Regulated gene orthologs, most conserved first:
- rplS (LSU ribosomal protein L19p): 17 of 17 genomes (Cbei_1180, CPF_1962, CTC01252, CAC1759, CD1257, Clos_1468, NT01CX_2208, Ccel_0714, CLOSCI_01325, CLOSS21_02544, CBO2444, CLOLEP_02366, CKL_1406, CLOBAR_02203, CBY_0541, CLONEX_03041, CLOL250_00256)

Regulog: L19_leader - Clostridiaceae
Biological process: Ribosome biogenesis
Regulator family: RF00556
